CMP-3-deoxy-D-manno-octulosonate biosynthesis in Francisella tularensis subsp. tularensis (strain WY96-3418)

Class: Nucleotide-sugar biosynthesis

Sub-pathway: CMP-3-deoxy-D-manno-octulosonate from 3-deoxy-D-manno-octulosonate and CTP
Step 1 of 1: 3-deoxy-manno-octulosonate cytidylyltransferase, gene kdsB (FTW_0620), UniProt A4IX75, EC 2.7.7.38
  3-deoxy-alpha-D-manno-oct-2-ulosonate + CTP = CMP-3-deoxy-beta-D-manno-octulosonate + diphosphate [RHEA:23448]
  Location: Cytoplasm
  Evidence for the pathway: by sequence model
